MNXR162375: Phosphatidylserine decarboxylase (L. major)

Reaction: Phosphatidylethanolamine (MNXM1093921) + 100 CO2 (MNXM13) = Phosphatidylserine L major (MNXM1094055)
Not balanced or not checked.

The same reaction in each source database:
- BiGG PSDm_LM (Phosphatidylserine decarboxylase (L. major)): CO2 CO2 + 0.01 Phosphatidylethanolamine C4040H7524N100O800P100 = H+ + 0.01 Phosphatidylserine  L major  C4140H7424N100O1000P100
